DTTP biosynthesis in African swine fever virus (isolate Tick/South Africa/Pretoriuskop Pr4/1996) (ASFV)

Class: Pyrimidine metabolism

Member: Thymidylate kinase, gene TMK (Pret-048), UniProt P0C8G1, EC 2.7.4.9
  dTMP + ATP = dTDP + ADP [RHEA:13517]
  Function: Catalyzes the conversion of dTMP to dTDP.
